L-threonine biosynthesis in Streptococcus pneumoniae (strain Taiwan19F-14)

Class: Amino-acid biosynthesis

Sub-pathway: L-threonine from L-aspartate
Step 4 of 5: Homoserine kinase, gene thrB (SPT_0914), UniProt C1CQZ4, EC 2.7.1.39
  L-homoserine + ATP = O-phospho-L-homoserine + ADP + H(+) [RHEA:13985]
  Location: Cytoplasm
  Evidence for the pathway: by sequence model
